# hsa-miR-128-2-5p

Organism: Homo sapiens
Source: miRTarBase
Content: experimentally tested microRNA to target interactions; genes are those of the organism named

Weak evidence from HITS-CLIP, PMID 19536157 (7):
ASCL5, RPTN, MVK, PIGO, TOM1, ACIN1, NEUROD2

Weak evidence from HITS-CLIP, PMID 21572407 (1):
- RAI1 (retinoic acid induced 1)

Weak evidence from HITS-CLIP, PMID 23313552 (1):
- SLC39A1 (solute carrier family 39 member 1)

Weak evidence from HITS-CLIP, PMID 23824327 (3):
- DNMBP (dynamin binding protein)
- STX4 (syntaxin 4)
- PER1 (period circadian regulator 1)

Weak evidence from PAR-CLIP, PMID 20371350 (8):
AP5Z1, CCDC71L, IL21R, LBX1, NFIX, NIBAN2, RBM23, RHOA

Weak evidence from PAR-CLIP, PMID 21572407 (1):
- MPRIP (myosin phosphatase Rho interacting protein)

Weak evidence from PAR-CLIP, PMID 22012620 (2):
- ANKRD13C-DT (ANKRD13C divergent transcript)
- PLEKHG5 (pleckstrin homology and RhoGEF domain containing G5)

Weak evidence from PAR-CLIP, PMID 22291592 (1):
- DPY19L1 (dpy-19 like C-mannosyltransferase 1)

Weak evidence from PAR-CLIP, PMID 23446348 (2):
BAG5 HNRNPA0

Weak evidence from PAR-CLIP, PMID 23592263 (24):
- INO80E (INO80 complex subunit E)
- WFIKKN2 (WAP, follistatin/kazal, immunoglobulin, kunitz and netrin domain containing 2)
- BICDL1 (BICD family like cargo adaptor 1)
- TFAP2B (transcription factor AP-2 beta)
- DDI2 (DDI proteasomal shuttling factor 2)
- HAAO (3-hydroxyanthranilate 3,4-dioxygenase)
- FAM43A (family with sequence similarity 43 member A)
- RTN4RL2 (reticulon 4 receptor like 2)
- EN1 (engrailed homeobox 1)
- UBQLN4 (ubiquilin 4)
- NKX2-2 (NK2 homeobox 2)
- NKX6-2 (NK6 homeobox 2)
- SDK1 (sidekick cell adhesion molecule 1)
- LIMS2 (LIM zinc finger domain containing 2)
- GPR20 (G protein-coupled receptor 20)
- SKI (SKI proto-oncogene)
- ZBTB46 (zinc finger and BTB domain containing 46)
- CTDNEP1 (CTD nuclear envelope phosphatase 1)
- KDELR1 (KDEL endoplasmic reticulum protein retention receptor 1)
- TOR4A (torsin family 4 member A)
- KHSRP (KH-type splicing regulatory protein)
- NLRP2 (NLR family pyrin domain containing 2)
- EFHD2 (EF-hand domain family member D2)
- MYH11 (myosin heavy chain 11)

Weak evidence from PAR-CLIP, PMID 26701625 (17):
RNF40, SMYD5, ACVRL1, COLGALT1, SEMA6B, GIPC1, SHANK3, GRAMD1B, AP2S1, SEPTIN9, DOT1L, NDRG1, STX1A, MAP2K3, EPHA2, CBX6, BAP1

Weak evidence from PAR-CLIP, PMID 27292025 (1):
- CARM1 (coactivator associated arginine methyltransferase 1)
